kang-lai-te
Homo sapiens, Comparative Toxicogenomics Database, MeSH C499781

Kang-lai-te results in decreased expression of mRNA:
- AURKA, CDC25A, CDC25B, CDK1, CDK2, CHEK1, MELK (PMID 36998242)

Interactions in context:
- kang-lai-te inhibits the reaction [Cisplatin results in increased expression of ABCB1 mRNA] (PMID 32918990)
- kang-lai-te inhibits the reaction [Cisplatin results in increased expression of ABCB1 protein] (PMID 32918990)
- kang-lai-te inhibits the reaction [Cisplatin results in increased expression of ABCC2 mRNA] (PMID 32918990)
- kang-lai-te inhibits the reaction [Cisplatin results in increased expression of ABCC2 protein] (PMID 32918990)
- kang-lai-te inhibits the reaction [Cisplatin results in increased expression of ABCG2 mRNA] (PMID 32918990)
- kang-lai-te inhibits the reaction [Cisplatin results in increased expression of ABCG2 protein] (PMID 32918990)
- kang-lai-te results in decreased expression of and results in increased phosphorylation of CDK1 protein (PMID 36998242)
- CKLF protein inhibits the reaction [kang-lai-te inhibits the reaction [Cisplatin results in increased phosphorylation of RELA protein]] (PMID 32918990)
- kang-lai-te inhibits the reaction [Cisplatin results in increased expression of CKLF mRNA] (PMID 32918990)
- kang-lai-te inhibits the reaction [Cisplatin results in increased expression of CKLF protein] (PMID 32918990)
- kang-lai-te inhibits the reaction [Cisplatin results in increased expression of IL1B protein] (PMID 32918990)
- kang-lai-te inhibits the reaction [Cisplatin results in increased phosphorylation of and affects the localization of RELA protein] (PMID 32918990)
- kang-lai-te inhibits the reaction [Cisplatin results in increased expression of TNF protein] (PMID 32918990)

Effects on cell and tissue processes:
- kang-lai-te results in increased apoptotic process, in Breast, Cell Line, Tumor (PMID 36998242)
- kang-lai-te promotes the reaction [Cisplatin results in decreased cell chemotaxis], in Hep G2 Cells (PMID 32918990)
- kang-lai-te results in decreased cell chemotaxis, in Hep G2 Cells (PMID 32918990)
- kang-lai-te promotes the reaction [Cisplatin results in decreased cell migration], in Hep G2 Cells (PMID 32918990)
- kang-lai-te results in decreased cell migration, in Hep G2 Cells (PMID 32918990)
- kang-lai-te results in decreased cell population proliferation, in Breast, Cell Line, Tumor (PMID 36998242)
- kang-lai-te promotes the reaction [Cisplatin results in decreased cellular metabolic process], in Hep G2 Cells (PMID 32918990)
- kang-lai-te results in decreased cellular metabolic process, in Breast, Cell Line, Tumor (PMID 36998242)
- kang-lai-te results in decreased cellular metabolic process, in Hep G2 Cells (PMID 32918990)
- [kang-lai-te affects mitotic cell cycle process] which results in increased G2/M transition of mitotic cell cycle, in Breast, Cell Line, Tumor (PMID 36998242)
- kang-lai-te affects mitotic cell cycle process, in Breast, Cell Line, Tumor (PMID 36998242)
- kang-lai-te inhibits the reaction [[Cisplatin affects protein import into nucleus] which results in increased import of RELA protein modified form], in Hep G2 Cells (PMID 32918990)
- kang-lai-te promotes the reaction [Cisplatin results in decreased wound healing, spreading of cells], in Hep G2 Cells (PMID 32918990)
- kang-lai-te results in decreased wound healing, spreading of cells, in Breast, Cell Line, Tumor (PMID 36998242)
- kang-lai-te results in decreased wound healing, spreading of cells, in Hep G2 Cells (PMID 32918990)
